Organism: Paracoccidioides lutzii
EC: 4.1.2.13
Specific function: Catalyzes the aldol condensation of dihydroxyacetone phosphate (DHAP or glycerone-phosphate) with glyceraldehyde 3-phosphate (G3P) to form fructose 1,6-bisphosphate (FBP) in gluconeogenesis and the reverse reaction in glycolysis.
Domains: F_bP_aldolase (PF01116)

Pathways
Biosynthesis of amino acids (map01230); Biosynthesis of secondary metabolites (map01110); Carbon metabolism (map01200); Fructose and mannose metabolism (map00051); glycolysis; Glycolysis / Gluconeogenesis (map00010); Methane metabolism (map00680); Pentose phosphate pathway (map00030)

Gene Ontology
Biological process: glycolysis
Molecular function: fructose-bisphosphate aldolase activity; zinc ion binding

References
PMID 22046142, PMID 11418327, PMID 15588996

Protein: Fructose-bisphosphate aldolase 1 (gene FBA1, UniProt Q96UH7, HMDBP13124); also called FBP aldolase 1, FBPA 1, Fructose-1,6-bisphosphate aldolase 1